Drug: Amprolium (USP/INN)
KEGG drug D02928
Also called: Amprovine (TN)

Properties:
* Formula: C14H19N4. Cl
* Exact mass: 278.1298
* Mol weight: 278.78

Efficacy:
* Coccidiostat (for poultry)

Comment:
* veterinary medicine

Cross-references:
* CAS: 121-25-5
* PubChem: 17397085
* ChEBI: 85265
* LigandBox: D02928
* J-GLOBAL: J300.494E
